Regulation of the dimorphic transition in C
Morphology Changes in Human Fungal Pathogens upon Interaction with the Host. Zhongming Li, et al. J Fungi (Basel). 2017 Dec;3(4):66. PMC5753168, F2

Regulation of the dimorphic transition in C. albicans via multiple signaling pathways. Signaling pathways are illustrated in different colors: cyclic AMP (cAMP)- protein kinase A (PKA) pathway (yellow), Hsp90 pathway (green), Rim101 pathway (blue) and Pes1 pathway (purple). Solid lines or arrows represent direct regulation. Dotted lines or arrows represent indirect or unknown regulation. Positive and negative relationships between components are illustrated in black and red, respectively. Transcription factors are illustrated with a rectangle, transcriptional co-repressors with a triangle, and other proteins with an oval.

Candidate Homo sapiens genes, from OCR of the figure and alias matching: SLC38A5, PDGFB, MYRF, HSP90AA1, SULT1A2, CHMP6, SMARCA4
